Clonitrate (USAN/INN)
KEGG drug D03553

Properties
Formula: C3H5ClN2O6
Exact mass: 199.9836
Mol weight: 200.53

Efficacy
Vasodilator (coronary)

Class
Cardiovascular agent
DG01657  Nitrovasodilator

Classification
Drug groups > Cardiovascular agent > DG01657  Nitrovasodilator

Comment
Organic nitrate

Cross-references
CAS: 2612-33-1
PubChem: 17397673
LigandBox: D03553
NIKKAJI: J7.631G
